CD23 signalling
Organism: Mus musculus
Source: CellChatDB v2

Ligand -> receptor pairs (+ joins subunits):
- Fcer2a -> Itgam+Itgb2 (cell-cell contact; PMID 7621072)
- Fcer2a -> Itgax+Itgb2 (cell-cell contact; PMID 7621072)
- Fcer2a -> Itgav+Itgb3 (cell-cell contact; PMID 10037797)
- Fcer2a -> Cr2 (cell-cell contact; PMID 16785534)

Ligand-side genes: Fcer2a
Receptor genes: Cr2 (Complement receptor type 2); Itgam (Integrin alpha-M); Itgav (Integrin alpha-V); Itgax (Integrin alpha-X); Itgb2 (Integrin beta-2); Itgb3 (Integrin beta-3)